AMP biosynthesis via de novo pathway in Halorhodospira halophila (strain DSM 244 / SL1) (Ectothiorhodospira halophila (strain DSM 244 / SL1))

Class: Purine metabolism

Sub-pathway: AMP from IMP
Step 1 of 2: Adenylosuccinate synthetase, gene purA (Hhal_0660), UniProt A1WUT0, EC 6.3.4.4
  IMP + L-aspartate + GTP = N(6)-(1,2-dicarboxyethyl)-AMP + GDP + phosphate + 2 H(+) [RHEA:15753]
  Cofactors: Mg(2+)
  Location: Cytoplasm
  Evidence for the pathway: by sequence model
